MNXR166915: phosphatidylglycerophosphatase

Reaction: a 1,2-diacyl-sn-glycero-3-phospho-(1'-sn-glycerol) + phosphate = a 1,2-diacyl-sn-glycero-3-phospho-(1'-sn-glycero-3'-phosphate) + H2O
Mass and charge balanced.
EC numbers: 3.1.3.27 (phosphatidylglycerophosphatase)

The same reaction in each source database:
- Rhea 33751: a 1,2-diacyl-sn-glycero-3-phospho-(1'-sn-glycero-3'-phosphate) + H2O = a 1,2-diacyl-sn-glycero-3-phospho-(1'-sn-glycerol) + phosphate
